Lactic Acid
Sus scrofa, Comparative Toxicogenomics Database, MeSH D019344

Effects on cell and tissue processes:
- [bisphenol A affects lactate metabolic process] which results in increased abundance of Lactic Acid, in Serum (PMID 37999554)
- Cysteine inhibits the reaction [[bisphenol A affects lactate metabolic process] which results in increased abundance of Lactic Acid], in Serum (PMID 37999554)
- [deoxynivalenol affects lactate metabolic process] which affects the abundance of Lactic Acid, in Jejunum, Enterocytes, Cell Line (PMID 37257635)
- [lipopolysaccharide, Escherichia coli O111 B4 results in decreased lactate transport] which results in decreased uptake of Lactic Acid, in Liver (PMID 12744483)
- [lipopolysaccharide, Escherichia coli O111 B4 results in decreased lactate transport] which results in increased abundance of Lactic Acid, in Portal Vein (PMID 12744483)
- N-(oxo-5,6-dihydrophenanthridin-2-yl)-N,N-dimethylacetamide hydrochloride inhibits the reaction [[lipopolysaccharide, Escherichia coli O111 B4 results in decreased lactate transport] which results in increased abundance of Lactic Acid], in Portal Vein (PMID 12744483)
- [deoxynivalenol affects regulation of glucose metabolic process] which results in decreased abundance of Lactic Acid, in Intestinal Mucosa, Cell Line (PMID 35307453)
